Complex: Brain-specific SWI/SNF ATP-dependent chromatin remodeling complex, ARID1A-SMARCA2 variant
Organism: Mus musculus
Complex Portal accession: CPX-1261
Also called: brain-specific BAF ATP-dependent chromatin remodeling complex; brain-specific SWI/SNF ATP-dependent chromatin remodelling complex; brain-specific Brahma complex; brain-specific SWI/SNF complex; brain-specific SWItch/Sucrose Non-Fermentable complex; brain-specific BAF complex; brain-specific BRG1-associated factors complex; brain-specific BRM-associated factors complex; brain-specific mSWI/SNF complex; bBAF complex

An ATP-dependent chromatin remodeling complex which is recruited to tissue- and lineage-specific promoters and enhancers of target genes and then alters chromatin structure. The precise process is undefined but the complex appears to reduce the superhelicity of the promoter region DNA around nucleosomes and may produce short DNA loops that are detached from the the nucleosomes, enabling access to the promoter region for a range of transcription factors and the pre-initiation complex (PIC). The complex also plays a role in double-strand break and nucleotide excision repair mechanisms and in the decatenation of newly replicated sister chromatids, a requirement for proper chromosome segregation during mitosis. Also targeted to chromatin by phosphatidylinositol-4,5-bisphosphate which promotes the complex binding to actin filaments. The complex additionally interacts with a range of nuclear receptors and the vitamin D receptor (Vdr, P48281) via Smarcd subunits. Regulates cell differentiation specifically in post-mitotic brain tissue. In this variant of the complex transcriptional repression is probably driven by the presence of the Arid1a subunit. The SWI/SNF complexes have been reported as consisting of 8 to 14 subunits. It is likely that the two ATPases, Smarca2/Brm (this complex) and Smarca4/Brg1 (CPX-1262) do not co-occur in the same complex. In contrast to the neuron-specific SWI/SNF complex the brain-specific SWI/SNF complex misses core subunit Smarcc1 (P97496) and alternative subunits Actl6a (Q9Z2N8), Smarcd1 (Q61466) or Smarcd3 (Q6P9Z1). May contain pBAF-specific subunit Pbrm1 (Baf180, Q8BSQ9). Mutations in several subunits affect tissue and developmental processes such as nervous system and cardiac development and maintenance of pluripotency resulting in tumorigenesis or the development of intellectual disorders.

Properties: MW approximately 2 MDa. May contain 2 instances of each subunit as calculated total MW for all subunits is approximately 1 MDa. While the complex is recruited to chromatin by lineage-specific transcription factors it also binds directly to the DNA via several of its subunits, such as Arid1a, Smarcb1 and Smarce1. Smarce1 also has DNA binding-bending activity.

Gene Ontology: regulation of G1/S transition of mitotic cell cycle (GO:2000045); positive regulation of double-strand break repair (GO:2000781); regulation of nucleotide-excision repair (GO:2000819); bBAF complex (GO:0140092); chromatin remodeling (GO:0006338); double-stranded DNA binding (GO:0003690); ATPase activity (GO:0016887); chromatin (GO:0000785); ATP binding (GO:0005524); regulation of mitotic metaphase/anaphase transition (GO:0030071); DNA binding, bending (GO:0008301); phosphatidylinositol-4,5-bisphosphate binding (GO:0005546); positive regulation of cell differentiation (GO:0045597); regulation of transcription from RNA polymerase II promoter (GO:0006357); regulation of G0 to G1 transition (GO:0070316); ATPase-dependent chromatin remodeler activity (GO:0140658)

Components:
1. Arid1a (AT-rich interactive domain-containing protein 1A, UniProt A2BH40)
2. Smarce1 (SWI/SNF-related matrix-associated actin-dependent regulator of chromatin subfamily E member 1, UniProt O54941)
3. Actb (Actin, cytoplasmic 1, UniProt P60710)
4. Smarca2 (SWI/SNF-related matrix-associated actin-dependent regulator of chromatin subfamily A member 2, UniProt Q6DIC0)
5. Smarcc2 (SWI/SNF complex subunit SMARCC2, UniProt Q6PDG5)
6. Smarcd2 (SWI/SNF-related matrix-associated actin-dependent regulator of chromatin subfamily D member 2, UniProt Q99JR8)
7. Actl6b (Actin-like protein 6B, UniProt Q99MR0)
8. Smarcb1 (SWI/SNF-related matrix-associated actin-dependent regulator of chromatin subfamily B member 1, UniProt Q9Z0H3)

EC: 3.6.4
Evidence: biological system reconstruction evidence based on inference from background scientific knowledge used in manual assertion (ECO:0005547)
References: PMID 11790558, PMID 18809673, PMID 23644491, PMID 11073988, PMID 9843504, PMID 28408647, PMID 10884406, PMID 9845365, PMID 12620226